microRNA: hsa-miR-27b-3p
Species: Mus musculus
Database: miRTarBase
Content: experimentally tested microRNA to target interactions; genes are those of the organism named

Weak evidence from HITS-CLIP聽, PMID 24038734 (1):
- Osbpl10 (oxysterol binding protein-like 10)
